MNXR193083: reaction in the MetaNetX namespace

Reaction: CDP-4-dehydro-6-deoxy-alpha-D-gulose + H(+) + NADPH = CDP-6-deoxy-alpha-D-gulose + NADP(+)
Mass and charge balanced.
Compounds:
- CDP-4-dehydro-6-deoxy-alpha-D-gulose (MNXM1132319; metacycM:CPD-23288), C15H21N3O15P2, charge -2, SMILES C[C@H]1O[C@H](OP(=O)([O-])OP(=O)([O-])OC[C@H]2O[C@@H](N3C=CC(N)=NC3=O)[C@H](O)[C@@H]2O)[C@H](O)[C@H](O)C1=O
- H(+) (MNXM1; mnx:PROTON), H, charge 1, SMILES [H+]
- NADPH (MNXM738702; chebi:57783), C21H26N7O17P3, charge -4, SMILES NC(=O)C1=CN([C@@H]2O[C@H](COP(=O)([O-])OP(=O)([O-])OC[C@H]3O[C@@H](N4C=NC5=C4N=CN=C5N)[C@H](OP(=O)([O-])[O-])[C@@H]3O)[C@@H](O)[C@H]2O)C=CC1
- CDP-6-deoxy-alpha-D-gulose (MNXM1132320; metacycM:CPD-23289), C15H23N3O15P2, charge -2, SMILES C[C@H]1O[C@H](OP(=O)([O-])OP(=O)([O-])OC[C@H]2O[C@@H](N3C=CC(N)=NC3=O)[C@H](O)[C@@H]2O)[C@H](O)[C@H](O)[C@H]1O
- NADP(+) (MNXM5; chebi:58349), C21H25N7O17P3, charge -3, SMILES NC(=O)C1=CC=C[N+]([C@@H]2O[C@H](COP(=O)([O-])OP(=O)([O-])OC[C@H]3O[C@@H](N4C=NC5=C4N=CN=C5N)[C@H](OP(=O)([O-])[O-])[C@@H]3O)[C@@H](O)[C@H]2O)=C1
EC numbers: 1.1.1

The same reaction in each source database:
- MetaCyc RXN-21377: CDP-6-deoxy-alpha-D-gulose + NADP+ <= CDP-4-dehydro-6-deoxy-alpha-D-gulose + NADPH + H+
